iron pentacarbonyl
Rattus norvegicus, Comparative Toxicogenomics Database, MeSH C515100

Interactions in context:
- [Streptozocin co-treated with iron pentacarbonyl] results in increased expression of HAMP mRNA (PMID 22170771)
- iron pentacarbonyl inhibits the reaction [Streptozocin results in increased expression of TFRC mRNA] (PMID 22170771)
